Ursodeoxycholic Acid
Chlorocebus aethiops, Comparative Toxicogenomics Database, MeSH D014580

Effects on cell and tissue processes:
- Ursodeoxycholic Acid inhibits the reaction [Okadaic Acid results in increased apoptotic process], in COS Cells (PMID 9637713)
